Organism: Pseudomonas paraeruginosa PA7
EC: 1.1.-.-

## Function
Catalyzes the conversion of L-lactate to pyruvate. Is coupled to the respiratory chain.

## Reactions catalysed
L-Lactic acid + oxidized electron acceptor => Pyruvic acid + reduced electron acceptor
L-Lactic acid + oxidized electron acceptor => Reduced acceptor + Pyruvic acid

Enzyme or complex: L-lactate dehydrogenase (lldD, UniProt A6VCM8)